BioModels MODEL9089538076: Ajay_Bhalla_2004_PKM_MKP3_Tuning (part 4 of 4)

Publication: PMID 15548210

147. CaMKII_slash_tot_autonomous_CaMKII_slash_auton_286_2: CaMKII_slash_tot_autonomous_CaMKII_slash_auton_286_slash_auton_286_cplx [geometry] => CaMKII_slash_CaMKII_minus_thr286_star__minus_CaM [geometry] + CaMKII_slash_tot_autonomous_CaMKII [geometry]
   rate = k3 * CaMKII_slash_tot_autonomous_CaMKII_slash_auton_286_slash_auton_286_cplx
   with k3 = 7.5e-16 litre second^-1
148. PP1_minus_active_slash_Deph_minus_thr286_1: CaMKII_slash_CaMKII_minus_thr286_star__minus_CaM [geometry] + PP1_minus_active [geometry] <=> PP1_minus_active_slash_Deph_minus_thr286_slash_Deph_minus_thr286_cplx [geometry]
   rate = k1 * CaMKII_slash_CaMKII_minus_thr286_star__minus_CaM * PP1_minus_active - k2 * PP1_minus_active_slash_Deph_minus_thr286_slash_Deph_minus_thr286_cplx
   with k1 = 5.14796e-16 litre^2 10^-6 mole^-1 second^-1, k2 = 2.1e-15 litre second^-1
   The rates are from Stralfors et al Eur J Biochem 149 295-303 giving Vmax = 5.7 umol/min giving k3 = 3.5/sec and k2 = 14. Foulkes et al Eur J Biochem 132 309-313 1983 give Km = 5.1 uM so k1 becomes 5.72e-6 Simonelli 1984 (Grad Thesis, CUNY) showed that other substrates are about 1/10 rate of phosphorylase a, so we reduce k1,k2,k3 by 10 to 5.72e-7, 1.4, 0.35
149. PP1_minus_active_slash_Deph_minus_thr286_2: PP1_minus_active_slash_Deph_minus_thr286_slash_Deph_minus_thr286_cplx [geometry] => CaMKII_slash_CaMKII_minus_CaM [geometry] + PP1_minus_active [geometry]
   rate = k3 * PP1_minus_active_slash_Deph_minus_thr286_slash_Deph_minus_thr286_cplx
   with k3 = 5.25e-16 litre second^-1
150. PP1_minus_active_slash_Deph_minus_thr305_1: CaMKII_slash_CaMKII_star__star__star_ [geometry] + PP1_minus_active [geometry] <=> PP1_minus_active_slash_Deph_minus_thr305_slash_Deph_minus_thr305_cplx [geometry]
   rate = k1 * CaMKII_slash_CaMKII_star__star__star_ * PP1_minus_active - k2 * PP1_minus_active_slash_Deph_minus_thr305_slash_Deph_minus_thr305_cplx
   with k1 = 5.14796e-16 litre^2 10^-6 mole^-1 second^-1, k2 = 2.1e-15 litre second^-1
151. PP1_minus_active_slash_Deph_minus_thr305_2: PP1_minus_active_slash_Deph_minus_thr305_slash_Deph_minus_thr305_cplx [geometry] => CaMKII_slash_CaMKII_minus_thr286 [geometry] + PP1_minus_active [geometry]
   rate = k3 * PP1_minus_active_slash_Deph_minus_thr305_slash_Deph_minus_thr305_cplx
   with k3 = 5.25e-16 litre second^-1
152. PP1_minus_active_slash_Deph_minus_thr306_1: CaMKII_slash_CaMK_minus_thr306 [geometry] + PP1_minus_active [geometry] <=> PP1_minus_active_slash_Deph_minus_thr306_slash_Deph_minus_thr306_cplx [geometry]
   rate = k1 * CaMKII_slash_CaMK_minus_thr306 * PP1_minus_active - k2 * PP1_minus_active_slash_Deph_minus_thr306_slash_Deph_minus_thr306_cplx
   with k1 = 5.14796e-16 litre^2 10^-6 mole^-1 second^-1, k2 = 2.1e-15 litre second^-1
   See Cohen et al
153. PP1_minus_active_slash_Deph_minus_thr306_2: PP1_minus_active_slash_Deph_minus_thr306_slash_Deph_minus_thr306_cplx [geometry] => CaMKII_slash_CaMKII [geometry] + PP1_minus_active [geometry]
   rate = k3 * PP1_minus_active_slash_Deph_minus_thr306_slash_Deph_minus_thr306_cplx
   with k3 = 5.25e-16 litre second^-1
154. PP1_minus_active_slash_Deph_minus_thr286c_1: CaMKII_slash_CaMKII_star__star__star_ [geometry] + PP1_minus_active [geometry] <=> PP1_minus_active_slash_Deph_minus_thr286c_slash_Deph_minus_thr286c_cplx [geometry]
   rate = k1 * CaMKII_slash_CaMKII_star__star__star_ * PP1_minus_active - k2 * PP1_minus_active_slash_Deph_minus_thr286c_slash_Deph_minus_thr286c_cplx
   with k1 = 5.14796e-16 litre^2 10^-6 mole^-1 second^-1, k2 = 2.1e-15 litre second^-1
155. PP1_minus_active_slash_Deph_minus_thr286c_2: PP1_minus_active_slash_Deph_minus_thr286c_slash_Deph_minus_thr286c_cplx [geometry] => CaMKII_slash_CaMK_minus_thr306 [geometry] + PP1_minus_active [geometry]
   rate = k3 * PP1_minus_active_slash_Deph_minus_thr286c_slash_Deph_minus_thr286c_cplx
   with k3 = 5.25e-16 litre second^-1
156. PP1_minus_active_slash_Deph_thr286b_1: CaMKII_slash_CaMKII_minus_thr286 [geometry] + PP1_minus_active [geometry] <=> PP1_minus_active_slash_Deph_thr286b_slash_Deph_thr286b_cplx [geometry]
   rate = k1 * CaMKII_slash_CaMKII_minus_thr286 * PP1_minus_active - k2 * PP1_minus_active_slash_Deph_thr286b_slash_Deph_thr286b_cplx
   with k1 = 5.14796e-16 litre^2 10^-6 mole^-1 second^-1, k2 = 2.1e-15 litre second^-1
157. PP1_minus_active_slash_Deph_thr286b_2: PP1_minus_active_slash_Deph_thr286b_slash_Deph_thr286b_cplx [geometry] => CaMKII_slash_CaMKII [geometry] + PP1_minus_active [geometry]
   rate = k3 * PP1_minus_active_slash_Deph_thr286b_slash_Deph_thr286b_cplx
   with k3 = 5.25e-16 litre second^-1
158. CaM_po_Ca_pc_n_minus_CaNAB_slash_dephosph_neurogranin_1: CaM_slash_neurogranin_star_ [geometry] + CaM_po_Ca_pc_n_minus_CaNAB [geometry] <=> CaM_po_Ca_pc_n_minus_CaNAB_slash_dephosph_neurogranin_slash_dephosph_neurogranin_cplx [geometry]
   rate = k1 * CaM_slash_neurogranin_star_ * CaM_po_Ca_pc_n_minus_CaNAB - k2 * CaM_po_Ca_pc_n_minus_CaNAB_slash_dephosph_neurogranin_slash_dephosph_neurogranin_cplx
   with k1 = 5.00404e-16 litre^2 10^-6 mole^-1 second^-1, k2 = 4.005e-15 litre second^-1
   From Seki et al ABB 316(2):673-679
159. CaM_po_Ca_pc_n_minus_CaNAB_slash_dephosph_neurogranin_2: CaM_po_Ca_pc_n_minus_CaNAB_slash_dephosph_neurogranin_slash_dephosph_neurogranin_cplx [geometry] => CaM_slash_neurogranin [geometry] + CaM_po_Ca_pc_n_minus_CaNAB [geometry]
   rate = k3 * CaM_po_Ca_pc_n_minus_CaNAB_slash_dephosph_neurogranin_slash_dephosph_neurogranin_cplx
   with k3 = 1.005e-15 litre second^-1
160. CaM_po_Ca_pc_n_minus_CaNAB_slash_dephosph_inhib1_1: PP1_slash_I1_star_ [geometry] + CaM_po_Ca_pc_n_minus_CaNAB [geometry] <=> CaM_po_Ca_pc_n_minus_CaNAB_slash_dephosph_inhib1_slash_dephosph_inhib1_cplx [geometry]
   rate = k1 * PP1_slash_I1_star_ * CaM_po_Ca_pc_n_minus_CaNAB - k2 * CaM_po_Ca_pc_n_minus_CaNAB_slash_dephosph_inhib1_slash_dephosph_inhib1_cplx
   with k1 = 5.13e-16 litre^2 10^-6 mole^-1 second^-1, k2 = 2.04e-15 litre second^-1
161. CaM_po_Ca_pc_n_minus_CaNAB_slash_dephosph_inhib1_2: CaM_po_Ca_pc_n_minus_CaNAB_slash_dephosph_inhib1_slash_dephosph_inhib1_cplx [geometry] => PP1_slash_I1 [geometry] + CaM_po_Ca_pc_n_minus_CaNAB [geometry]
   rate = k3 * CaM_po_Ca_pc_n_minus_CaNAB_slash_dephosph_inhib1_slash_dephosph_inhib1_cplx
   with k3 = 5.1e-16 litre second^-1
162. CaM_po_Ca_pc_n_minus_CaNAB_slash_dephosph_minus_PP1_minus_I_star__1: PP1_slash_PP1_minus_I1_star_ [geometry] + CaM_po_Ca_pc_n_minus_CaNAB [geometry] <=> CaM_po_Ca_pc_n_minus_CaNAB_slash_dephosph_minus_PP1_minus_I_star__slash_dephosph_minus_PP1_minus_I_star__cplx [geometry]
   rate = k1 * PP1_slash_PP1_minus_I1_star_ * CaM_po_Ca_pc_n_minus_CaNAB - k2 * CaM_po_Ca_pc_n_minus_CaNAB_slash_dephosph_minus_PP1_minus_I_star__slash_dephosph_minus_PP1_minus_I_star__cplx
   with k1 = 5.13e-16 litre^2 10^-6 mole^-1 second^-1, k2 = 2.04e-15 litre second^-1
163. CaM_po_Ca_pc_n_minus_CaNAB_slash_dephosph_minus_PP1_minus_I_star__2: CaM_po_Ca_pc_n_minus_CaNAB_slash_dephosph_minus_PP1_minus_I_star__slash_dephosph_minus_PP1_minus_I_star__cplx [geometry] => PP1_slash_PP1_minus_I1 [geometry] + CaM_po_Ca_pc_n_minus_CaNAB [geometry]
   rate = k3 * CaM_po_Ca_pc_n_minus_CaNAB_slash_dephosph_minus_PP1_minus_I_star__slash_dephosph_minus_PP1_minus_I_star__cplx
   with k3 = 5.1e-16 litre second^-1
164. PP2A_slash_PP2A_minus_dephosph_minus_I1_1: PP1_slash_I1_star_ [geometry] + PP2A [geometry] <=> PP2A_slash_PP2A_minus_dephosph_minus_I1_slash_PP2A_minus_dephosph_minus_I1_cplx [geometry]
   rate = k1 * PP1_slash_I1_star_ * PP2A - k2 * PP2A_slash_PP2A_minus_dephosph_minus_I1_slash_PP2A_minus_dephosph_minus_I1_cplx
   with k1 = 5.94e-15 litre^2 10^-6 mole^-1 second^-1, k2 = 3.75e-14 litre second^-1
   PP2A does most of the dephosph of I1 at basal Ca levels. See the review by Cohen in Ann Rev Biochem 1989. For now, lets halve Km. k1 was 3.3e-6, now 6.6e-6
165. PP2A_slash_PP2A_minus_dephosph_minus_I1_2: PP2A_slash_PP2A_minus_dephosph_minus_I1_slash_PP2A_minus_dephosph_minus_I1_cplx [geometry] => PP1_slash_I1 [geometry] + PP2A [geometry]
   rate = k3 * PP2A_slash_PP2A_minus_dephosph_minus_I1_slash_PP2A_minus_dephosph_minus_I1_cplx
   with k3 = 9e-15 litre second^-1
166. PP2A_slash_PP2A_minus_dephosph_minus_PP1_minus_I_star__1: PP1_slash_PP1_minus_I1_star_ [geometry] + PP2A [geometry] <=> PP2A_slash_PP2A_minus_dephosph_minus_PP1_minus_I_star__slash_PP2A_minus_dephosph_minus_PP1_minus_I_star__cplx [geometry]
   rate = k1 * PP1_slash_PP1_minus_I1_star_ * PP2A - k2 * PP2A_slash_PP2A_minus_dephosph_minus_PP1_minus_I_star__slash_PP2A_minus_dephosph_minus_PP1_minus_I_star__cplx
   with k1 = 5.94e-15 litre^2 10^-6 mole^-1 second^-1, k2 = 3.75e-14 litre second^-1
   k1 changed from 3.3e-6 to 6.6e-6
167. PP2A_slash_PP2A_minus_dephosph_minus_PP1_minus_I_star__2: PP2A_slash_PP2A_minus_dephosph_minus_PP1_minus_I_star__slash_PP2A_minus_dephosph_minus_PP1_minus_I_star__cplx [geometry] => PP1_slash_PP1_minus_I1 [geometry] + PP2A [geometry]
   rate = k3 * PP2A_slash_PP2A_minus_dephosph_minus_PP1_minus_I_star__slash_PP2A_minus_dephosph_minus_PP1_minus_I_star__cplx
   with k3 = 9e-15 litre second^-1
168. CaNAB_minus_Ca4_slash_dephosph_inhib1_noCaM_1: PP1_slash_I1_star_ [geometry] + CaNAB_minus_Ca4 [geometry] <=> CaNAB_minus_Ca4_slash_dephosph_inhib1_noCaM_slash_dephosph_inhib1_noCaM_cplx [geometry]
   rate = k1 * PP1_slash_I1_star_ * CaNAB_minus_Ca4 - k2 * CaNAB_minus_Ca4_slash_dephosph_inhib1_noCaM_slash_dephosph_inhib1_noCaM_cplx
   with k1 = 5.13e-17 litre^2 10^-6 mole^-1 second^-1, k2 = 2.04e-16 litre second^-1
   The rates here are so slow I do not know if we should even bother with this enz reacn. These numbers are from Liu and Storm. Other refs suggest that the Km stays the same but the Vmax goes to 10% of the CaM stim levels. Prev: k1=2.2e-9, k2 = 0.0052, k3 = 0.0013 New : k1=5.7e-8, k2=.136, k3=.034
169. CaNAB_minus_Ca4_slash_dephosph_inhib1_noCaM_2: CaNAB_minus_Ca4_slash_dephosph_inhib1_noCaM_slash_dephosph_inhib1_noCaM_cplx [geometry] => PP1_slash_I1 [geometry] + CaNAB_minus_Ca4 [geometry]
   rate = k3 * CaNAB_minus_Ca4_slash_dephosph_inhib1_noCaM_slash_dephosph_inhib1_noCaM_cplx
   with k3 = 5.1e-17 litre second^-1
170. AC_slash_AC1_minus_CaM_slash_kenz: AC_slash_ATP [geometry] => cAMP [geometry]
   modifier: AC_slash_AC1_minus_CaM [geometry] (raises the rate)
   rate = kcat * AC_slash_AC1_minus_CaM * AC_slash_ATP / (Km + AC_slash_ATP)
   with kcat = 2.7e-14 litre second^-1, Km = 20 litre^-1 10^-6 mole
171. AC_slash_AC2_star__slash_kenz: AC_slash_ATP [geometry] => cAMP [geometry]
   modifier: AC_slash_AC2_star_ [geometry] (raises the rate)
   rate = kcat * AC_slash_AC2_star_ * AC_slash_ATP / (Km + AC_slash_ATP)
   with kcat = 1.05e-14 litre second^-1, Km = 20.1153 litre^-1 10^-6 mole
   Reduced Km to match expt data for basal activation of AC2 by PKC. Now k1 = 2.9e-6, k2 = 72, k3 = 18
172. AC_slash_AC2_minus_Gs_slash_kenz: AC_slash_ATP [geometry] => cAMP [geometry]
   modifier: AC_slash_AC2_minus_Gs [geometry] (raises the rate)
   rate = kcat * AC_slash_AC2_minus_Gs * AC_slash_ATP / (Km + AC_slash_ATP)
   with kcat = 2.7e-14 litre second^-1, Km = 20 litre^-1 10^-6 mole
173. AC_slash_AC1_minus_Gs_slash_kenz: AC_slash_ATP [geometry] => cAMP [geometry]
   modifier: AC_slash_AC1_minus_Gs [geometry] (raises the rate)
   rate = kcat * AC_slash_AC1_minus_Gs * AC_slash_ATP / (Km + AC_slash_ATP)
   with kcat = 2.7e-14 litre second^-1, Km = 20 litre^-1 10^-6 mole
174. AC_slash_AC2_star__minus_Gs_slash_kenz: AC_slash_ATP [geometry] => cAMP [geometry]
   modifier: AC_slash_AC2_star__minus_Gs [geometry] (raises the rate)
   rate = kcat * AC_slash_AC2_star__minus_Gs * AC_slash_ATP / (Km + AC_slash_ATP)
   with kcat = 8.1e-14 litre second^-1, Km = 60 litre^-1 10^-6 mole
175. AC_slash_cAMP_minus_PDE_slash_PDE_1: cAMP [geometry] + AC_slash_cAMP_minus_PDE [geometry] <=> AC_slash_cAMP_minus_PDE_slash_PDE_slash_PDE_cplx [geometry]
   rate = k1 * cAMP * AC_slash_cAMP_minus_PDE - k2 * AC_slash_cAMP_minus_PDE_slash_PDE_slash_PDE_cplx
   with k1 = 3.78e-15 litre^2 10^-6 mole^-1 second^-1, k2 = 6e-14 litre second^-1
   Best rates are from Conti et al Biochem 34 7979-7987 1995. Though these are for the Sertoli cell form, it looks like they carry nicely into alternatively spliced brain form. See Sette et al JBC 269:28 18271-18274 Km ~2 uM, Vmax est ~ 10 umol/min/mg for pure form. Brain protein is 93 kD but this was 67. So k3 ~10, k2 ~40, k1 ~4.2e-6
176. AC_slash_cAMP_minus_PDE_slash_PDE_2: AC_slash_cAMP_minus_PDE_slash_PDE_slash_PDE_cplx [geometry] => AC_slash_AMP [geometry_sbo_1_sbc_] + AC_slash_cAMP_minus_PDE [geometry]
   rate = k3 * AC_slash_cAMP_minus_PDE_slash_PDE_slash_PDE_cplx
   with k3 = 1.5e-14 litre second^-1
177. AC_slash_cAMP_minus_PDE_star__slash_PDE_star__1: cAMP [geometry] + AC_slash_cAMP_minus_PDE_star_ [geometry] <=> AC_slash_cAMP_minus_PDE_star__slash_PDE_star__slash_PDE_star__cplx [geometry]
   rate = k1 * cAMP * AC_slash_cAMP_minus_PDE_star_ - k2 * AC_slash_cAMP_minus_PDE_star__slash_PDE_star__slash_PDE_star__cplx
   with k1 = 7.56e-15 litre^2 10^-6 mole^-1 second^-1, k2 = 1.2e-13 litre second^-1
   This form has about twice the activity of the unphosphorylated form. See Sette et al JBC 269:28 18271-18274 1994. We\'ll ignore cGMP effects for now.
178. AC_slash_cAMP_minus_PDE_star__slash_PDE_star__2: AC_slash_cAMP_minus_PDE_star__slash_PDE_star__slash_PDE_star__cplx [geometry] => AC_slash_AMP [geometry_sbo_1_sbc_] + AC_slash_cAMP_minus_PDE_star_ [geometry]
   rate = k3 * AC_slash_cAMP_minus_PDE_star__slash_PDE_star__slash_PDE_star__cplx
   with k3 = 3e-14 litre second^-1
179. AC_slash_PDE1_slash_PDE1_1: cAMP [geometry] + AC_slash_PDE1 [geometry] <=> AC_slash_PDE1_slash_PDE1_slash_PDE1_cplx [geometry]
   rate = k1 * cAMP * AC_slash_PDE1 - k2 * AC_slash_PDE1_slash_PDE1_slash_PDE1_cplx
   with k1 = 3.14996e-16 litre^2 10^-6 mole^-1 second^-1, k2 = 1.0005e-14 litre second^-1
   Rate is 1/6 of the CaM stim form. We\'ll just reduce all lf k1, k2, k3 so that the Vmax goes down 1/6.
180. AC_slash_PDE1_slash_PDE1_2: AC_slash_PDE1_slash_PDE1_slash_PDE1_cplx [geometry] => AC_slash_AMP [geometry_sbo_1_sbc_] + AC_slash_PDE1 [geometry]
   rate = k3 * AC_slash_PDE1_slash_PDE1_slash_PDE1_cplx
   with k3 = 2.5005e-15 litre second^-1
181. AC_slash_CaM_dot_PDE1_slash_CaM_dot_PDE1_1: cAMP [geometry] + AC_slash_CaM_dot_PDE1 [geometry] <=> AC_slash_CaM_dot_PDE1_slash_CaM_dot_PDE1_slash_CaM_dot_PDE1_cplx [geometry]
   rate = k1 * cAMP * AC_slash_CaM_dot_PDE1 - k2 * AC_slash_CaM_dot_PDE1_slash_CaM_dot_PDE1_slash_CaM_dot_PDE1_cplx
   with k1 = 1.89e-15 litre^2 10^-6 mole^-1 second^-1, k2 = 6e-14 litre second^-1
   Max activity ~10umol/min/mg in presence of lots of CaM. Affinity is low, 40 uM. k3 = 10, k2 = 40, k1 = (50/40) / 6e5.
182. AC_slash_CaM_dot_PDE1_slash_CaM_dot_PDE1_2: AC_slash_CaM_dot_PDE1_slash_CaM_dot_PDE1_slash_CaM_dot_PDE1_cplx [geometry] => AC_slash_AMP [geometry_sbo_1_sbc_] + AC_slash_CaM_dot_PDE1 [geometry]
   rate = k3 * AC_slash_CaM_dot_PDE1_slash_CaM_dot_PDE1_slash_CaM_dot_PDE1_cplx
   with k3 = 1.5e-14 litre second^-1
183. MKP3_slash_nuc_MAPK_star__slash_act_transcription_1: MKP3_slash_nucleotides [geometry] + MKP3_slash_nuc_MAPK_star_ [geometry] <=> MKP3_slash_nuc_MAPK_star__slash_act_transcription_slash_act_transcription_cplx [geometry]
   rate = k1 * MKP3_slash_nucleotides * MKP3_slash_nuc_MAPK_star_ - k2 * MKP3_slash_nuc_MAPK_star__slash_act_transcription_slash_act_transcription_cplx
   with k1 = 7.50006e-18 litre^2 10^-6 mole^-1 second^-1, k2 = 2.4e-17 litre second^-1
184. MKP3_slash_nuc_MAPK_star__slash_act_transcription_2: MKP3_slash_nuc_MAPK_star__slash_act_transcription_slash_act_transcription_cplx [geometry] => MKP3_slash_MKP3_synthesis [geometry] + MKP3_slash_nuc_MAPK_star_ [geometry]
   rate = k3 * MKP3_slash_nuc_MAPK_star__slash_act_transcription_slash_act_transcription_cplx
   with k3 = 6e-18 litre second^-1
185. MKP3_slash_MKP_minus_3_slash_MKP3_minus_thr_minus_deph_1: MAPK_star_ [geometry] + MKP3_slash_MKP_minus_3 [geometry] <=> MKP3_slash_MKP_minus_3_slash_MKP3_minus_thr_minus_deph_slash_MKP3_minus_thr_minus_deph_cplx [geometry]
   rate = k1 * MAPK_star_ * MKP3_slash_MKP_minus_3 - k2 * MKP3_slash_MKP_minus_3_slash_MKP3_minus_thr_minus_deph_slash_MKP3_minus_thr_minus_deph_cplx
   with k1 = 2.99997e-15 litre^2 10^-6 mole^-1 second^-1, k2 = 2.4e-14 litre second^-1
   See MKP1-tyr-deph Km is twice as high to avoid saturation.
186. MKP3_slash_MKP_minus_3_slash_MKP3_minus_thr_minus_deph_2: MKP3_slash_MKP_minus_3_slash_MKP3_minus_thr_minus_deph_slash_MKP3_minus_thr_minus_deph_cplx [geometry] => MAPK_slash_MAPK_minus_tyr [geometry] + MKP3_slash_MKP_minus_3 [geometry]
   rate = k3 * MKP3_slash_MKP_minus_3_slash_MKP3_minus_thr_minus_deph_slash_MKP3_minus_thr_minus_deph_cplx
   with k3 = 6e-15 litre second^-1
187. MKP3_slash_MKP_minus_3_slash_MKP3_minus_tyr_minus_deph_1: MAPK_slash_MAPK_minus_tyr [geometry] + MKP3_slash_MKP_minus_3 [geometry] <=> MKP3_slash_MKP_minus_3_slash_MKP3_minus_tyr_minus_deph_slash_MKP3_minus_tyr_minus_deph_cplx [geometry]
   rate = k1 * MAPK_slash_MAPK_minus_tyr * MKP3_slash_MKP_minus_3 - k2 * MKP3_slash_MKP_minus_3_slash_MKP3_minus_tyr_minus_deph_slash_MKP3_minus_tyr_minus_deph_cplx
   with k1 = 2.99997e-15 litre^2 10^-6 mole^-1 second^-1, k2 = 2.4e-14 litre second^-1
   The original kinetics have been modified to obey the k2 = 4 * k3 rule, while keeping kcat and Km fixed. As noted in the NOTES, the only constraining data point is the time course of MAPK dephosphorylation, which this model satisfies. It would be nice to have more accurate estimates of rate consts and MKP-1 levels from the literature. Effective Km : 67 nM kcat = 1.43 umol/min/mg Km for MKP3 is set to 267 nM, twice as high as MKP1 version, to lessen substrate saturation.
188. MKP3_slash_MKP_minus_3_slash_MKP3_minus_tyr_minus_deph_2: MKP3_slash_MKP_minus_3_slash_MKP3_minus_tyr_minus_deph_slash_MKP3_minus_tyr_minus_deph_cplx [geometry] => MAPK_slash_MAPK [geometry] + MKP3_slash_MKP_minus_3 [geometry]
   rate = k3 * MKP3_slash_MKP_minus_3_slash_MKP3_minus_tyr_minus_deph_slash_MKP3_minus_tyr_minus_deph_cplx
   with k3 = 6e-15 litre second^-1
189. MKP3_slash_MKP3_synthesis_slash_kenz_1: MKP3_slash_MKP3_AA [geometry] + MKP3_slash_MKP3_synthesis [geometry] <=> MKP3_slash_MKP3_synthesis_slash_kenz_slash_kenz_cplx [geometry]
   rate = k1 * MKP3_slash_MKP3_AA * MKP3_slash_MKP3_synthesis - k2 * MKP3_slash_MKP3_synthesis_slash_kenz_slash_kenz_cplx
   with k1 = 3.75003e-16 litre^2 10^-6 mole^-1 second^-1, k2 = 6e-17 litre second^-1
190. MKP3_slash_MKP3_synthesis_slash_kenz_2: MKP3_slash_MKP3_synthesis_slash_kenz_slash_kenz_cplx [geometry] => MKP3_slash_MKP_minus_3 [geometry] + MKP3_slash_MKP3_synthesis [geometry]
   rate = k3 * MKP3_slash_MKP3_synthesis_slash_kenz_slash_kenz_cplx
   with k3 = 1.5e-17 litre second^-1
191. PKC_minus_active_slash_PKC_minus_act_minus_raf_1: MAPK_slash_craf_minus_1 [geometry] + PKC_minus_active [geometry] <=> PKC_minus_active_slash_PKC_minus_act_minus_raf_slash_PKC_minus_act_minus_raf_cplx [geometry]
   rate = k1 * MAPK_slash_craf_minus_1 * PKC_minus_active - k2 * PKC_minus_active_slash_PKC_minus_act_minus_raf_slash_PKC_minus_act_minus_raf_cplx
   with k1 = 1.49999e-15 litre^2 10^-6 mole^-1 second^-1, k2 = 2.4e-14 litre second^-1
   Rate consts from Chen et al Biochem 32, 1032 (1993) k3 = k2 = 4 k1 = 9e-5 recalculated gives 1.666e-5, which is not very different. Looks like k3 is rate-limiting in this case: there is a huge amount of craf locked up in the enz complex. Let us assume a 10x higher Km, ie, lower affinity. k1 drops by 10x. Also changed k2 to 4x k3. Lowerd k1 to 1e-6 to balance 10X DAG sensitivity of PKC 3 Aug 2004. Lowered Km from 66.66 to 3.33, to match that of PKC-inact-GAP
192. PKC_minus_active_slash_PKC_minus_act_minus_raf_2: PKC_minus_active_slash_PKC_minus_act_minus_raf_slash_PKC_minus_act_minus_raf_cplx [geometry] => MAPK_slash_craf_minus_1_star_ [geometry] + PKC_minus_active [geometry]
   rate = k3 * PKC_minus_active_slash_PKC_minus_act_minus_raf_slash_PKC_minus_act_minus_raf_cplx
   with k3 = 6e-15 litre second^-1
193. PKC_minus_active_slash_PKC_minus_inact_minus_GAP_1: Ras_slash_GAP [geometry] + PKC_minus_active [geometry] <=> PKC_minus_active_slash_PKC_minus_inact_minus_GAP_slash_PKC_minus_inact_minus_GAP_cplx [geometry]
   rate = k1 * Ras_slash_GAP * PKC_minus_active - k2 * PKC_minus_active_slash_PKC_minus_inact_minus_GAP_slash_PKC_minus_inact_minus_GAP_cplx
   with k1 = 9.00004e-15 litre^2 10^-6 mole^-1 second^-1, k2 = 2.4e-14 litre second^-1
   Rate consts copied from PCK-act-raf This reaction inactivates GAP. The idea is from the Boguski and McCormick review.
194. PKC_minus_active_slash_PKC_minus_inact_minus_GAP_2: PKC_minus_active_slash_PKC_minus_inact_minus_GAP_slash_PKC_minus_inact_minus_GAP_cplx [geometry] => Ras_slash_GAP_star_ [geometry] + PKC_minus_active [geometry]
   rate = k3 * PKC_minus_active_slash_PKC_minus_inact_minus_GAP_slash_PKC_minus_inact_minus_GAP_cplx
   with k3 = 6e-15 litre second^-1
195. PKC_minus_active_slash_PKC_minus_act_minus_GEF_1: Ras_slash_inact_minus_GEF [geometry] + PKC_minus_active [geometry] <=> PKC_minus_active_slash_PKC_minus_act_minus_GEF_slash_PKC_minus_act_minus_GEF_cplx [geometry]
   rate = k1 * Ras_slash_inact_minus_GEF * PKC_minus_active - k2 * PKC_minus_active_slash_PKC_minus_act_minus_GEF_slash_PKC_minus_act_minus_GEF_cplx
   with k1 = 9.00004e-15 litre^2 10^-6 mole^-1 second^-1, k2 = 2.4e-14 litre second^-1
   Rate consts from PKC-act-raf. This reaction activates GEF. It can lead to at least 2X stim of ras, and a 2X stim of MAPK over and above that obtained via direct phosph of c-raf. Note that it is a push-pull reaction, and there is also a contribution through the phosphorylation and inactivation of GAPs. The original PKC-act-raf rate consts are too fast. We lower K1 by 10 X
196. PKC_minus_active_slash_PKC_minus_act_minus_GEF_2: PKC_minus_active_slash_PKC_minus_act_minus_GEF_slash_PKC_minus_act_minus_GEF_cplx [geometry] => Ras_slash_GEF_star_ [geometry] + PKC_minus_active [geometry]
   rate = k3 * PKC_minus_active_slash_PKC_minus_act_minus_GEF_slash_PKC_minus_act_minus_GEF_cplx
   with k3 = 6e-15 litre second^-1
197. PKC_minus_active_slash_PKC_minus_phosph_minus_neurogranin_1: CaM_slash_neurogranin [geometry] + PKC_minus_active [geometry] <=> PKC_minus_active_slash_PKC_minus_phosph_minus_neurogranin_slash_PKC_minus_phosph_minus_neurogranin_cplx [geometry]
   rate = k1 * CaM_slash_neurogranin * PKC_minus_active - k2 * PKC_minus_active_slash_PKC_minus_phosph_minus_neurogranin_slash_PKC_minus_phosph_minus_neurogranin_cplx
   with k1 = 1.52995e-16 litre^2 10^-6 mole^-1 second^-1, k2 = 3.51e-15 litre second^-1
   Rates from Huang et al ABB 305:2 570-580 1993
198. PKC_minus_active_slash_PKC_minus_phosph_minus_neurogranin_2: PKC_minus_active_slash_PKC_minus_phosph_minus_neurogranin_slash_PKC_minus_phosph_minus_neurogranin_cplx [geometry] => CaM_slash_neurogranin_star_ [geometry] + PKC_minus_active [geometry]
   rate = k3 * PKC_minus_active_slash_PKC_minus_phosph_minus_neurogranin_slash_PKC_minus_phosph_minus_neurogranin_cplx
   with k3 = 8.7e-16 litre second^-1
199. PKC_minus_active_slash_PKC_minus_phosph_minus_ng_minus_CaM_1: CaM_slash_neurogranin_minus_CaM [geometry] + PKC_minus_active [geometry] <=> PKC_minus_active_slash_PKC_minus_phosph_minus_ng_minus_CaM_slash_PKC_minus_phosph_minus_ng_minus_CaM_cplx [geometry]
   rate = k1 * CaM_slash_neurogranin_minus_CaM * PKC_minus_active - k2 * PKC_minus_active_slash_PKC_minus_phosph_minus_ng_minus_CaM_slash_PKC_minus_phosph_minus_ng_minus_CaM_cplx
   with k1 = 9.18e-17 litre^2 10^-6 mole^-1 second^-1, k2 = 2.1e-15 litre second^-1
   Rates are 60% those of PKC-phosph-neurogranin. See Huang et al ABB 305:2 570-580 1993
200. PKC_minus_active_slash_PKC_minus_phosph_minus_ng_minus_CaM_2: PKC_minus_active_slash_PKC_minus_phosph_minus_ng_minus_CaM_slash_PKC_minus_phosph_minus_ng_minus_CaM_cplx [geometry] => CaM_slash_CaM [geometry] + CaM_slash_neurogranin_star_ [geometry] + PKC_minus_active [geometry]
   rate = k3 * PKC_minus_active_slash_PKC_minus_phosph_minus_ng_minus_CaM_slash_PKC_minus_phosph_minus_ng_minus_CaM_cplx
   with k3 = 5.25e-16 litre second^-1
201. PKC_minus_active_slash_phosph_minus_AC2_1: AC_slash_AC2 [geometry] + PKC_minus_active [geometry] <=> PKC_minus_active_slash_phosph_minus_AC2_slash_phosph_minus_AC2_cplx [geometry]
   rate = k1 * AC_slash_AC2 * PKC_minus_active - k2 * PKC_minus_active_slash_phosph_minus_AC2_slash_phosph_minus_AC2_cplx
   with k1 = 9.00005e-16 litre^2 10^-6 mole^-1 second^-1, k2 = 2.4e-14 litre second^-1
   Phorbol esters have little effect on AC1 or on the Gs-stimulation of AC2. So in this model we are only dealing with the increase in basal activation of AC2 induced by PKC k1 = 1.66e-6 k2 = 16 k3 =4
202. PKC_minus_active_slash_phosph_minus_AC2_2: PKC_minus_active_slash_phosph_minus_AC2_slash_phosph_minus_AC2_cplx [geometry] => AC_slash_AC2_star_ [geometry] + PKC_minus_active [geometry]
   rate = k3 * PKC_minus_active_slash_phosph_minus_AC2_slash_phosph_minus_AC2_cplx
   with k3 = 6e-15 litre second^-1
203. PKM_slash_PKM_synthesis_slash_kenz_1: PKM_slash_AA_pool [geometry] + PKM_slash_PKM_synthesis [geometry] <=> PKM_slash_PKM_synthesis_slash_kenz_slash_kenz_cplx [geometry]
   rate = k1 * PKM_slash_AA_pool * PKM_slash_PKM_synthesis - k2 * PKM_slash_PKM_synthesis_slash_kenz_slash_kenz_cplx
   with k1 = 3.75003e-17 litre^2 10^-6 mole^-1 second^-1, k2 = 3e-16 litre second^-1
204. PKM_slash_PKM_synthesis_slash_kenz_2: PKM_slash_PKM_synthesis_slash_kenz_slash_kenz_cplx [geometry] => PKC_slash_PKM_minus_zeta [geometry] + PKM_slash_PKM_synthesis [geometry]
   rate = k3 * PKM_slash_PKM_synthesis_slash_kenz_slash_kenz_cplx
   with k3 = 7.5e-17 litre second^-1
205. PKM_slash_Ca_dot_detector_complex_slash_kenz_1: PKM_slash_PKM_activator [geometry] + PKM_slash_Ca_dot_detector_complex [geometry] <=> PKM_slash_Ca_dot_detector_complex_slash_kenz_slash_kenz_cplx [geometry]
   rate = k1 * PKM_slash_PKM_activator * PKM_slash_Ca_dot_detector_complex - k2 * PKM_slash_Ca_dot_detector_complex_slash_kenz_slash_kenz_cplx
   with k1 = 2.99997e-16 litre^2 10^-6 mole^-1 second^-1, k2 = 1.2e-15 litre second^-1
206. PKM_slash_Ca_dot_detector_complex_slash_kenz_2: PKM_slash_Ca_dot_detector_complex_slash_kenz_slash_kenz_cplx [geometry] => PKM_slash_PKM_synthesis [geometry] + PKM_slash_Ca_dot_detector_complex [geometry]
   rate = k3 * PKM_slash_Ca_dot_detector_complex_slash_kenz_slash_kenz_cplx
   with k3 = 3e-16 litre second^-1

Rules and equations
- CaMKII_slash_tot_CaM_CaMKII = CaMKII_slash_CaMKII_minus_CaM + CaMKII_slash_CaMKII_minus_thr286_star__minus_CaM
- CaMKII_slash_tot_autonomous_CaMKII = CaMKII_slash_CaMKII_minus_thr286 + CaMKII_slash_CaMKII_star__star__star_
- CaM_po_Ca_pc_n_minus_CaNAB = PP2B_slash_CaMCa4_minus_CaNAB + PP2B_slash_CaMCa3_minus_CaNAB + PP2B_slash_CaMCa2_minus_CANAB
- PKC_minus_active = PKC_slash_PKC_minus_Ca_minus_memb_star_ + PKC_slash_PKC_minus_DAG_minus_memb_star_ + PKC_slash_PKM_minus_zeta